# SMCR8 (SMCR8-C9orf72 complex subunit)

Organism: Homo sapiens
Source: OmniPath curated transcription factor targets

Targets, with the resources that list them (2):
- WIPI2 (WD repeat domain, phosphoinositide interacting 2): SIGNOR; PMID 28169830
- ULK1 (unc-51 like autophagy activating kinase 1): SIGNOR; PMID 28195531
